Pathway figure: Amphiphilic Cationic Triscyclometalated Iridium(III) Complex–Peptide Hybrids Induce Paraptosis-like Cell Death of Cancer Cells via an Intracellular Ca2+-Dependent Pathway
Paper: Amphiphilic Cationic Triscyclometalated Iridium(III) Complex–Peptide Hybrids Induce Paraptosis-like Cell Death of Cancer Cells via an Intracellular Ca2+-Dependent Pathway. Kenta Yokoi, et al. ACS Omega. 2020 Mar 31;5(12):6983-7001. PMC7114882, F5

Caption: .
